IMP biosynthesis via de novo pathway in Oceanobacillus iheyensis (strain DSM 14371 / CIP 107618 / JCM 11309 / KCTC 3954 / HTE831)

Class: Purine metabolism

Sub-pathway: 5-amino-1-(5-phospho-D-ribosyl)imidazole from N(2)-formyl-N(1)-(5-phospho-D-ribosyl)glycinamide
Step 1 of 2: Phosphoribosylformylglycinamidine synthase subunit PurL, gene purL (OB0745), UniProt Q8ES96, EC 6.3.5.3
  N(2)-formyl-N(1)-(5-phospho-beta-D-ribosyl)glycinamide + L-glutamine + ATP + H2O = 2-formamido-N(1)-(5-O-phospho-beta-D-ribosyl)acetamidine + L-glutamate + ADP + phosphate + H(+) [RHEA:17129]
  Location: Cytoplasm
  Function: Part of the phosphoribosylformylglycinamidine synthase complex involved in the purines biosynthetic pathway. Catalyzes the ATP-dependent conversion of formylglycinamide ribonucleotide (FGAR) and glutamine to yield formylglycinamidine ribonucleotide (FGAM) and glutamate. The FGAM synthase complex is composed of three subunits. PurQ produces an ammonia molecule by converting glutamine to glutamate. PurL transfers the ammonia molecule to FGAR to form FGAM in an ATP-dependent manner. PurS interacts with PurQ and PurL and is thought to assist in the transfer of the ammonia molecule from PurQ to PurL.
  Evidence for the pathway: by sequence model
Step 1 of 2: Phosphoribosylformylglycinamidine synthase subunit PurQ, gene purQ (OB0744), UniProt Q8ES97, EC 6.3.5.3, 3.5.1.2
  N(2)-formyl-N(1)-(5-phospho-beta-D-ribosyl)glycinamide + L-glutamine + ATP + H2O = 2-formamido-N(1)-(5-O-phospho-beta-D-ribosyl)acetamidine + L-glutamate + ADP + phosphate + H(+) [RHEA:17129]
  L-glutamine + H2O = L-glutamate + NH4(+) [RHEA:15889]
  Location: Cytoplasm
  Evidence for the pathway: by sequence model
Step 2 of 2: Phosphoribosylformylglycinamidine cyclo-ligase, gene purM (OB0747), UniProt Q8ES94, EC 6.3.3.1
  2-formamido-N(1)-(5-O-phospho-beta-D-ribosyl)acetamidine + ATP = 5-amino-1-(5-phospho-beta-D-ribosyl)imidazole + ADP + phosphate + H(+) [RHEA:23032]
  Location: Cytoplasm
  Evidence for the pathway: by sequence model

Sub-pathway: 5-amino-1-(5-phospho-D-ribosyl)imidazole-4-carboxamide from 5-amino-1-(5-phospho-D-ribosyl)imidazole-4-carboxylate
Step 1 of 2: Phosphoribosylaminoimidazole-succinocarboxamide synthase, gene purC (OB0742), UniProt Q8ES99, EC 6.3.2.6
  5-amino-1-(5-phospho-D-ribosyl)imidazole-4-carboxylate + L-aspartate + ATP = (2S)-2-[5-amino-1-(5-phospho-beta-D-ribosyl)imidazole-4-carboxamido]succinate + ADP + phosphate + 2 H(+) [RHEA:22628]
  Evidence for the pathway: by sequence model

Sub-pathway: 5-formamido-1-(5-phospho-D-ribosyl)imidazole-4-carboxamide from 5-amino-1-(5-phospho-D-ribosyl)imidazole-4-carboxamide (10-formyl THF route)
Step 1 of 1: Bifunctional purine biosynthesis protein PurH, gene purH (OB0749), UniProt Q8CXK7, EC 2.1.2.3, 3.5.4.10
  (6R)-10-formyltetrahydrofolate + 5-amino-1-(5-phospho-beta-D-ribosyl)imidazole-4-carboxamide = 5-formamido-1-(5-phospho-D-ribosyl)imidazole-4-carboxamide + (6S)-5,6,7,8-tetrahydrofolate [RHEA:22192]
  IMP + H2O = 5-formamido-1-(5-phospho-D-ribosyl)imidazole-4-carboxamide [RHEA:18445]
  Evidence for the pathway: by sequence model

Sub-pathway: IMP from 5-formamido-1-(5-phospho-D-ribosyl)imidazole-4-carboxamide
Step 1 of 1: Bifunctional purine biosynthesis protein PurH, gene purH (OB0749), UniProt Q8CXK7, EC 2.1.2.3, 3.5.4.10
  (6R)-10-formyltetrahydrofolate + 5-amino-1-(5-phospho-beta-D-ribosyl)imidazole-4-carboxamide = 5-formamido-1-(5-phospho-D-ribosyl)imidazole-4-carboxamide + (6S)-5,6,7,8-tetrahydrofolate [RHEA:22192]
  IMP + H2O = 5-formamido-1-(5-phospho-D-ribosyl)imidazole-4-carboxamide [RHEA:18445]
  Evidence for the pathway: by sequence model
